TMA64 (SGD:S000002524)
Organism: Saccharomyces cerevisiae S288C
Type: Gene Ontology causal activity model

Annotated activities:
- TMA64 has RNA binding; input NOP1 [direct assay: PMID 14759368]
- TMA64 acts in rRNA processing [physical interaction: PMID 14759368]